probable molybdopterin oxidoreductase (PA2714)

Organism: Pseudomonas aeruginosa PAO1
Location: Cytoplasmic
General function: oxidation-reduction process
Specific function: electron carrier activity, molybdenum ion binding, oxidoreductase activity

Gene Ontology:
Function: electron carrier activity; molybdenum ion binding; oxidoreductase activity
Process: oxidation-reduction process